2-(3-Carboxy-3-aminopropyl)-L-histidine (cpd02710) in ModelSEED biochemistry

formula C10H15R2N4O3+, charge 1, mass 256.0; SMILES *[NH2+][C@@H](Cc1c[nH]c(CC[C@H]([NH3+])C(=O)[O-])n1)C(*)=O

Synonyms: 2-(3-amino-3-carboxypropyl)-L-histidine; 2-(3-carboxy-3-aminopropyl)-L-histidine in eEF-2; 2-3-CARBOXY-3-AMINOPROPYL-L-HISTIDINE; 2-[(3S)-3-Amino-3-carboxypropyl]-L-histidine-[translation elongation factor 2]; 2-[(3S)-3-azaniumyl-3-carboxylatopropyl]-L-histidine residue; 2-[(3S)-amino-3-carboxypropyl]-L-histidine residue; 2-amino-4-[[4-(2-amino-2-carboxy-ethyl)-1H-imidazol-2-yl]] butanoic acid; EF-2 2-(3-carboxy-3-aminopropyl)-L-histidine

KEGG C04441; MetaCyc 2-3-CARBOXY-3-AMINOPROPYL-L-HISTIDINE; ChEBI 73995; BiGG caphis

Formed in:
- S-Adenosyl-L-methionine + eEF-2-Histidines <=> 2 H+ + 5-Methylthioadenosine + 2-(3-Carboxy-3-aminopropyl)-L-histidine (rxn21736, EC 2.5.1.108)
- S-Adenosyl-L-methionine + Protein histidine <=> H+ + 5-Methylthioadenosine + 2-(3-Carboxy-3-aminopropyl)-L-histidine (rxn40249, EC 2.5.1.108)
Consumed in:
- S-Adenosyl-L-methionine + 2-(3-Carboxy-3-aminopropyl)-L-histidine <=> S-Adenosyl-homocysteine + H+ + 2-[3-Carboxy-3-(methylammonio)propyl]-L-histidine (rxn03091, EC 2.1.1.98)
- S-Adenosyl-L-methionine + 2-(3-Carboxy-3-aminopropyl)-L-histidine <=> S-Adenosyl-homocysteine + H+ + 2-3-CARBOXY-3-METHYLAMMONIOPROPYL-L- (rxn21735, EC 2.1.1.98)
- 3 S-Adenosyl-L-methionine + 2-(3-Carboxy-3-aminopropyl)-L-histidine <=> 3 S-Adenosyl-homocysteine + 3 H+ + Diphthine (rxn40143)
- 3 S-Adenosyl-L-methionine + 2-(3-Carboxy-3-aminopropyl)-L-histidine <=> 3 S-Adenosyl-homocysteine + 3 H+ + DIPHTINE (rxn45165, EC 2.1.1.98)
- 4 S-Adenosyl-L-methionine + 2-(3-Carboxy-3-aminopropyl)-L-histidine <=> 4 S-Adenosyl-homocysteine + 2 H+ + Diphthine-methyl-ester-EF2 (rxn46358, EC 2.1.1.314)